Candidate Homo sapiens genes, from OCR of the figure and alias matching: FOXO1, NOX4, GPX3, CAT, PTGER4

Caption: Regulation of FOXO1 protein activation. A) Regulatory network revealed in paleo-ESF of the opossum Monodelphis domestica (for evidence, see ). Progesterone leads to the inhibition of degradation of FOXO1 protein, which leads to its accumulation in the cytoplasm. Presence of ROS and cAMP, as well as PGE2 through the activation of PGE2 receptor 4 (PTGER4 aka EP4) stimulation, inhibits the nuclear export of FOXO1 and thus retention of FOXO1 in the nucleus, where it positively influences the transcription of anti-oxidant enzymes like catalase and gluthathione peroxidase. In this model we assume that PGE2 acts through PKA and cAMP to induce the NADPH oxidase 4 (NOX4) to produce the cytoplasmic ROS, which is parsimonious but not yet directly shown. B) Ancestral activation of FOXO1 in response to ROS, through activation of ERK1/2 signaling found in many other cells. The network in the opossum ESF, as shown in A), is likely derived from this generic oxidative stress pathway by two evolutionary events. First, the evolution of NOX4 activation by PGE2, though this also could be a generic pathway because PGE2 has been shown to activate NOX4 through PTGER4 in liver cells[]. Second, the inhibition of FOXO1 degradation by progesterone through its receptor isoform A, PGR-A. In this way, the activation of FOXO1 through the generic oxidative stress reaction becomes internalized, i.e., activated through physiological signals rather than stressors.
Paper: Stress-Induced Evolutionary Innovation: A mechanism for the origin of cell types. Günter P. Wagner, et al. Bioessays. ;41(4):e1800188-e1800188. PMC7202399, F2
Pathway figure: FOXO1 protein activation
